MNXR155883: C70pPHA demand

Reaction: C70 Medium chain length phenyl Polyhydroxyalkanoate (MNXM1092053) [side 1] = C70 Medium chain length phenyl Polyhydroxyalkanoate (MNXM1092053) [side 2]
Mass and charge balanced. Transport between compartments.
Compounds:
- C70 Medium chain length phenyl Polyhydroxyalkanoate (MNXM1092053; biggM:C70pPHA)

The same reaction in each source database:
- BiGG DM_C70pPHA_c (C70pPHA demand): C70 Medium chain length phenyl Polyhydroxyalkanoate [model boundary] = C70 Medium chain length phenyl Polyhydroxyalkanoate [cytosol]
